MNXR179245: pyruvate flavodoxin oxidoreducatse

Reaction: acetyl-CoA + CO2 + Flavodoxin reduced = pyruvate + flavodoxin (oxidized) + CoA
Not balanced or not checked.

The same reaction in each source database:
- ModelSEED rxn30514 (pyruvate flavodoxin oxidoreducatse; PFOR): CoA + Pyruvate + H+ + flavodoxin (oxidized) = CO2 + Acetyl-CoA + flavodoxin (reduced)
